Reaction: Lignoceric acid or tetracosanoicacid C24:0 + ATP + CoA = tetracosanoyl-CoA + diphosphate + AMP
Not balanced or not checked.
Compounds:
- Lignoceric acid or tetracosanoicacid C24:0 (MNXM1093273; biggM:lgn)
- ATP (MNXM3; chebi:30616), C10H12N5O13P3, charge -4, SMILES NC1=NC=NC2=C1N=CN2[C@@H]1O[C@H](COP(=O)([O-])OP(=O)([O-])OP(=O)([O-])[O-])[C@@H](O)[C@H]1O
- CoA (MNXM727276; chebi:57287), C21H32N7O16P3S, charge -4, SMILES CC(C)(COP(=O)([O-])OP(=O)([O-])OC[C@H]1O[C@@H](N2C=NC3=C2N=CN=C3N)[C@H](O)[C@@H]1OP(=O)([O-])[O-])[C@@H](O)C(=O)NCCC(=O)NCCS
- tetracosanoyl-CoA (MNXM1104012; chebi:65052), C45H78N7O17P3S, charge -4, SMILES CCCCCCCCCCCCCCCCCCCCCCCC(=O)SCCNC(=O)CCNC(=O)[C@H](O)C(C)(C)COP(=O)([O-])OP(=O)([O-])OC[C@H]1O[C@@H](N2C=NC3=C2N=CN=C3N)[C@H](O)[C@@H]1OP(=O)([O-])[O-]
- diphosphate (MNXM11; chebi:33019), HO7P2, charge -3, SMILES [H]OP(=O)([O-])OP(=O)([O-])[O-]
- AMP (MNXM728294; chebi:456215), C10H12N5O7P, charge -2, SMILES NC1=NC=NC2=C1N=CN2[C@@H]1O[C@H](COP(=O)([O-])[O-])[C@@H](O)[C@H]1O

The same reaction in each source database:
- BiGG: AMP C10H12N5O7P + Diphosphate + Lignocericyl coenzyme A = ATP C10H12N5O13P3 + Coenzyme A + Lignoceric acid or tetracosanoicacid C24:0

Names: Lignoceric acid activation

Source identifiers: BiGG FACOAL240i
MetaNetX MNXR157255
